4,4'-Diisothiocyanostilbene-2,2'-Disulfonic Acid
Sus scrofa, Comparative Toxicogenomics Database, MeSH D017878

Interactions in context:
- 4,4'-Diisothiocyanostilbene-2,2'-Disulfonic Acid promotes the reaction [SLC4A2 protein binds to SLC4A2 protein] (PMID 10387099)

Effects on cell and tissue processes:
- 4,4'-Diisothiocyanostilbene-2,2'-Disulfonic Acid inhibits the reaction [PRL protein results in increased transepithelial transport], in Endometrium, Epithelial Cells, Cells, Cultured (PMID 18492821)
- 4,4'-Diisothiocyanostilbene-2,2'-Disulfonic Acid inhibits the reaction [[PRL protein results in increased transepithelial transport] which results in increased transport of Anions], in Endometrium, Epithelial Cells, Cells, Cultured (PMID 18492821)
- 4,4'-Diisothiocyanostilbene-2,2'-Disulfonic Acid results in decreased transepithelial transport, in Endometrium, Epithelial Cells, Cells, Cultured (PMID 18492821)
- [4,4'-Diisothiocyanostilbene-2,2'-Disulfonic Acid results in decreased transepithelial transport] which results in decreased transport of Anions, in Endometrium, Epithelial Cells, Cells, Cultured (PMID 18492821)
